Pathway: UMP biosynthesis via salvage pathway
Organism: Caenorhabditis elegans

Class: Pyrimidine metabolism

Sub-pathway: UMP from uridine
Step 1 of 1: Probable uridine-cytidine kinase, gene B0001.4, UniProt Q17413, EC 2.7.1.48
  uridine + ATP = UMP + ADP + H(+) [RHEA:16825]
  cytidine + ATP = CMP + ADP + H(+) [RHEA:24674]

Sub-pathway: uracil from uridine (phosphorylase route)
Step 1 of 1: Uridine and thymidine phosphorylase, gene upp-1, UniProt Q23588, EC 2.4.2.2
  uridine + phosphate = alpha-D-ribose 1-phosphate + uracil [RHEA:24388] PMID:19645718
  thymidine + phosphate = 2-deoxy-alpha-D-ribose 1-phosphate + thymine [RHEA:16037] PMID:19645718
  2'-deoxyuridine + phosphate = 2-deoxy-alpha-D-ribose 1-phosphate + uracil [RHEA:22824] PMID:19645718
  Evidence for the pathway: experimental (PMID:19645718)

Sub-pathway: UMP from uracil
Step 1 of 1: Orotate phosphoribosyltransferase, gene R12E2.11, UniProt O61790, EC 2.4.2.10, 2.4.2.9
  orotidine 5'-phosphate + diphosphate = orotate + 5-phospho-alpha-D-ribose 1-diphosphate [RHEA:10380] PMID:19645718
  UMP + diphosphate = 5-phospho-alpha-D-ribose 1-diphosphate + uracil [RHEA:13017] PMID:19645718
  Evidence for the pathway: experimental (PMID:19645718)
